Organism: Homo sapiens
Source: CORUM
Cell line: H1299 cells
Purification: coimmunoprecipitation
Reference: PMID 23737528

Subunits (3):
- NMNAT1 (nicotinamide nucleotide adenylyltransferase 1): Nicotinamide/nicotinic acid mononucleotide adenylyltransferase 1
- RRP8 (ribosomal RNA processing 8): Ribosomal RNA-processing protein 8
- SIRT1 (sirtuin 1): NAD-dependent protein deacetylase sirtuin-1

Complex: NMNAT1-RRP8-SIRT1 complex
Synonyms: NML complex
Functions: rRNA transcription
